Source: MetaCyc pathway diagram

Processes:
1. ATP + 6-methyloctanoyl-CoA + 3 thr + 6 L-2,4-diaminobutanoate + leu => diphosphate + AMP + H+ + coenzyme A + polymyxin A
   catalysed by: polymyxin A synthetase (PmxA, PmxB, PmxE)

The pathway described above is: polymyxin A biosynthesis

Identifier: PWY-7441
